# Melittin (gene MELT, UniProt P68408, HMDBP13928); also called MEL, MLT

Organism: Vespa magnifica
Specific function: Main toxin of bee venom with strong hemolytic activity and antimicrobial activity. It has enhancing effects on bee venom phospholipase A2 activity. This amphipathic toxin binds to negatively charged membrane surface and forms pore by inserting into lipid bilayers inducing the leakage of ions and molecules and the enhancement of permeability that ultimately leads to cell lysis. It acts as a voltage-gated pore with higher selectivity for anions over cations. The ion conductance has been shown to be voltage-dependent. Self-association of melittin in membranes is promoted by high ionic strength, but not by the presence of negatively charged lipids. In vivo, intradermal injection into healthy human volunteers produce sharp pain sensation and an inflammatory response. It produces pain by activating primary nociceptor cells directly and indirectly due to its ability to activate plasma membrane phospholipase A2 and its pore-forming activity.
Domains: Melittin (PF01372)

## Gene Ontology
Biological process: hemolysis in other organism; ion transport
Cellular component: other organism cell membrane; pore complex; extracellular region
Molecular function: protein kinase inhibitor activity; toxin activity; porin activity

## References
PMID 12939801